Relations of Homo sapiens FERD3L in Comparative Toxicogenomics Database, through Pathway Commons
This database curates links between chemicals and genes. Its gene-to-gene pairs are inferred by rule, often only because both genes are linked to the same chemical, so the cited papers may not show a direct effect.

FERD3L has its state changed by ABCC1 [PMID 12018890, 23052202, 26598702]; AQP9 [PMID 15336539, 16968895, 19100828, 23563754, 25953102, 26598702]; CSF3 [PMID 22940758, 26598702]; SLC2A1 [PMID 17064664, 26598702].
FERD3L is affected by Arsenic Trioxide [PMID 26598702]; Mercury [PMID 19937285]; aflatoxin B1 [PMID 27153756]; arsenite(3-) [PMID 23974009]; atrazine [PMID 22378314]; benzo[a]pyrene [PMID 27901495].